Organism: Candida albicans SC5314
Source: YEASTRACT+
Targets: 2 genes: 0 with DNA binding evidence, 2 with expression evidence, 0 with both
Sign: positive means that the factor raises the gene's expression

RT-PCR - wt vs TF mutant (indirect evidence; PMID 28894103). Strain SC5314. Condition: YPD growth, 30.C + 125 ng/ml of caspofungin. Genes positively regulated (2):
ECM331, PGA13

Regulon: SWI4 regulon
Systematic name: C1_01790W_A
Product: SBF complex DNA-binding subunit
